Organism: Vibrio cholerae serotype O1 (strain ATCC 39315 / El Tor Inaba N16961)

Sub-pathway: UDP from UMP (UMPK route)
Step 1 of 1: Uridylate kinase, gene pyrH (VC_2258), UniProt Q9KPV4, EC 2.7.4.22
  UMP + ATP = UDP + ADP [RHEA:24400]
  Regulation: Allosterically activated by GTP. Inhibited by UTP.
  Location: Cytoplasm
  Function: Catalyzes the reversible phosphorylation of UMP to UDP.
  Evidence for the pathway: by sequence model

Sub-pathway: CTP from UDP
Step 2 of 2: CTP synthase, gene pyrG (VC_2448), UniProt Q9KPC4, EC 6.3.4.2
  UTP + L-glutamine + ATP + H2O = CTP + L-glutamate + ADP + phosphate + 2 H(+) [RHEA:26426]
  L-glutamine + H2O = L-glutamate + NH4(+) [RHEA:15889]
  UTP + NH4(+) + ATP = CTP + ADP + phosphate + 2 H(+) [RHEA:16597]
  Regulation: Allosterically activated by GTP, when glutamine is the substrate; GTP has no effect on the reaction when ammonia is the substrate. The allosteric effector GTP functions by stabilizing the protein conformation that binds the tetrahedral intermediate(s) formed during glutamine hydrolysis. Inhibited by the product CTP, via allosteric rather than competitive inhibition.
  Evidence for the pathway: by sequence model

Pathway: CTP biosynthesis via de novo pathway (pyrimidine metabolism) in Vibrio cholerae serotype O1 (strain ATCC 39315 / El Tor Inaba N16961).
